Relations of Homo sapiens CERS6 in HumanCyc, through Pathway Commons
These relations were computed from reaction records, so a cited paper may support only one of the underlying steps.

CERS6 catalyses a step that follows the step catalysed by ACSBG1 [PMID 15823095, 25295788]; ACSBG2 [PMID 15823095, 25295788]; ACSL1 [PMID 10548543, 15823095, 25295788]; KDSR [PMID 15328338, 15823095, 16100120, 16793762, 18165233, 20502986 and 9 more]; SLC27A2 [PMID 10198260, 15823095, 25295788].
CERS6 catalyses a step that precedes the step catalysed by AACS [PMID 7061490, 12623130, 15823095, 16100120, 16793762, 18165233 and 11 more]; ABHD14B [PMID 15823095, 25295788, 31478652]; ACAA1 [PMID 6766863, 11330072, 15823095, 25295788]; ACAA2 [PMID 15823095, 18371312, 25295788]; ACAT1 [PMID 5725512, 15823095, 17371050, 25295788]; ACAT2 [PMID 15733928, 15823095, 25295788]; ACLY [PMID 1371749, 15823095, 16100120, 16793762, 18165233, 20502986 and 15 more]; ACSBG1 [PMID 10954726, 12975357, 15823095, 16100120, 16371355, 16793762 and 10 more]; ACSBG2 [PMID 10954726, 12975357, 15823095, 16100120, 16371355, 16793762 and 10 more]; ACSF3 [PMID 15823095, 21846720, 25295788]; ACSL1 [PMID 10548543, 15823095, 16100120, 16793762, 17379924, 17681178 and 10 more]; ACSL3 [PMID 10548543, 11889465, 12525535, 15823095, 16100120, 16793762 and 14 more]; ACSL6 [PMID 10548543, 15655248, 15823095, 16100120, 16793762, 17379924 and 11 more]; ACSM1 [PMID 10434065, 11470804, 15823095, 25295788]; ACSM3 [PMID 15823095, 25295788]; ACSM4 [PMID 15823095, 25295788]; ACSM5 [PMID 15823095, 25295788]; ACSM6 [PMID 15823095, 25295788]; ACSS1 [PMID 15823095, 25295788]; ACSS2 [PMID 10843999, 15823095, 16100120, 16793762, 18165233, 20502986 and 8 more]; ACSS3 [PMID 15823095, 25295788]; ALDH1B1 [PMID 15823095, 25295788]; ALDH3A1 [PMID 15823095, 25295788]; ALDH3B1 [PMID 15823095, 25295788]; ALDH3B2 [PMID 15823095, 25295788].
CERS6 catalyses a step that precedes the step catalysed by ALDH6A1 [PMID 1527093, 10947204, 15823095, 25295788]; BCKDHA [PMID 2365818, 3718468, 9621512, 15823095, 25295788]; BCKDHB [PMID 2365818, 3718468, 9621512, 15823095, 25295788]; CPT1A [PMID 9691089, 15823095, 25295788]; CPT1B [PMID 9344464, 15823095, 25295788]; CPT1C [PMID 15823095, 25295788]; CPT2 [PMID 1528846, 15823095, 25295788]; DBT [PMID 2365818, 3718468, 9621512, 15823095, 25295788]; DHTKD1 [PMID 15823095, 23141293, 25295788]; DLD [PMID 2365818, 3718468, 9621512, 15823095, 25295788]; HADHB [PMID 7639525, 15823095, 25295788]; SCP2 [PMID 10706581, 15823095, 25295788]; SLC27A2 [PMID 10198260, 10479480, 10749848, 11980911, 15823095, 16100120 and 13 more]; SLC27A4 [PMID 15653672, 15823095, 25295788]; SLC27A5 [PMID 10479480, 10749848, 11980911, 15823095, 16100120, 16793762 and 10 more].
CERS6 controls consumption of myristoyl-CoA(4-) [PMID 15823095, 25295788]; palmitoyl-CoA(4-) [PMID 15823095, 25295788]; sphinganine(1+) [PMID 15823095, 25295788].
CERS6 controls production of N-hexadecanoylsphinganine [PMID 15823095, 25295788]; N-tetradecanoylsphinganine [PMID 15823095, 25295788]; coenzyme A(4-) [PMID 15823095, 16100120, 16793762, 18165233, 20502986, 20919646 and 7 more].